Organism: Homo sapiens

Ligands in cell-cell communication lists:
Acetylcholine: listed by MEBOCOST; metabolite enzyme
Ach (made or released through degradation): listed by NeuronChatDB; Neurotransmitter

Receptor: ACHE
Protein name: Acetylcholinesterase